Protein: KCNA5 (potassium voltage-gated channel subfamily A member 5)
Species: Homo sapiens
Database: PhosphoSitePlus regulatory sites
Protein type: Channel, potassium; Membrane protein, integral; Membrane protein, multi-pass
UniProt: P22460

Modified sites with a known effect (5):
- T15 phosphorylation: LENGGAMtVRGGDEA | function: activity, induced; protein degradation; ubiquitination | process: endocytosis, induced | PMID 16466689; 33676894
- K221 sumoylation: REDEGFIkEEEKPLP | function: activity, induced | PMID 17261810
- K536 sumoylation: HEEPAVLkEEQGTQS | function: activity, induced | PMID 17261810
- S559 phosphorylation: VQRKVSGsRGSFCKA | function: activity, inhibited | note: mediates HPV | PMID 30279167
- S592 phosphorylation: KCNVKAKsNVDLRRS | function: activity, inhibited | note: mediates HPV | PMID 30279167
